Organism: Burkholderia cenocepacia (strain HI2424)

Member: Anhydro-N-acetylmuramic acid kinase, gene anmK (Bcen2424_0682), UniProt A0K4K8, EC 2.7.1.170
  1,6-anhydro-N-acetyl-beta-muramate + ATP + H2O = N-acetyl-D-muramate 6-phosphate + ADP + H(+) [RHEA:24952]
  Evidence for the pathway: by sequence model

Pathway: peptidoglycan recycling (cell wall biogenesis) in Burkholderia cenocepacia (strain HI2424).
